meiosis-specific with OB domain-containing protein
KEGG ortholog K22420
Symbol: MEIOB
EC: 3.1.-.-

Genes in model organisms
Homo sapiens (human): MEIOB
Mus musculus (house mouse): Meiob
Drosophila melanogaster (fruit fly): X:complement(<7918517..>7920131) hdm
Rattus norvegicus (rat): Meiob
